Curated chemical-gene interactions, Comparative Toxicogenomics Database
Organism: Rattus norvegicus

The compound results in increased expression of protein:
- Aurkb, Cbx5, Cdk1, Cdkn1a, Cdkn2a, Incenp, Mki67, Tp53 (PMID 23411599)

The compound results in increased expression of mRNA:
- Ccnd1, Ccne2, Cdk1, Cdkn1a, Cdkn2b, Cdr2, Mdm2 (PMID 23411599)

The compound results in decreased expression of protein:
- Cdkn2a (PMID 22659510)

The compound results in increased methylation of gene:
- Cdkn2a (PMID 22659510)

The compound results in decreased expression of protein modified form:
- Wee1 (PMID 23411599)

Interactions in context:
- [Diethylnitrosamine co-treated with the compound] results in decreased expression of TMEM70 protein (PMID 27914986)
- [Diethylnitrosamine co-treated with the compound] results in decreased expression of UBE2E2 protein (PMID 27914986)

Effects on cell and tissue processes:
- the compound affects endoplasmic reticulum organization, in Liver (PMID 23411599)
- the compound affects mitotic cell cycle, in Liver (PMID 23411599)
- the compound affects nucleus organization, in Liver (PMID 23411599)
- the compound affects positive regulation of cell population proliferation, in Liver (PMID 23411599)

Compound: Fenbendazole (MeSH D005273)
